Focus on the Role of the NLRP3 Inflammasome in Multiple Sclerosis: Pathogenesis, Diagnosis, and Therapeutics
Focus on the Role of the NLRP3 Inflammasome in Multiple Sclerosis: Pathogenesis, Diagnosis, and Therapeutics. Yueran Cui, et al. Front Mol Neurosci. 2022;15:894298. PMC9175009, F2

Mechanisms of NLRP3 inflammasome activation. The canonical activation pathway of the NLRP3 inflammasome includes priming and activating step. In the priming step, stimulatory factors can bind to TLRs and other molecules, promoting the production of NLRP3 and pro-IL-1β. After priming, DAMPs and PAMPs can generate major activation signals, such as ion fluctuations, mitochondrial dysfunction, lysosomal damage, and dTGN, which affect the assembly and activation of the NLRP3 inflammasome. The activated NLRP3 inflammasome triggers the maturation of pro-caspase-1 into active caspase-1. Caspase-1 can induce the maturation and release of IL-1β and IL-18 and pyroptosis, thereby aggravating neuroinflammation. The non-canonical pathway is mediated by caspase-4/5/11, which directly sense cytosolic LPS, and K+ efflux due to pyroptosis can trigger NLRP3 inflammasome activation. The alternative pathway is mediated by the TLR4-TRIF-RIPK1-FADD-caspase-8 signaling pathway, triggering NLRP3 inflammasome activation.

Candidate Homo sapiens genes, from OCR of the figure and alias matching: MYD88, PTMS, NLRP3, TRIM65, GSDMD, TRIM21, IL1B, FADD
